Biosynthesis of Bromodarobactin A in Pseudoalteromonas luteoviolacea H33

Organism: Pseudoalteromonas luteoviolacea H33 (NCBI taxon 1365251)
Biosynthetic class: ribosomal, RiPP (RiPP type Other)
Locus: NZ_AUXZ01000141.1, positions 73361-83459. Evidence linking the locus to the compound: Heterologous expression [doi:10.1016/j.chembiol.2023.06.011]
Annotation: completeness unknown, quality questionable.

Compounds
Bromodarobactin A: C47H54BrN11O12, 1043.3137 Da; SMILES O=C(N[C@H]1CC(N)=O)[C@@H](N)CC2=CNC3=C2C=C(Br)C=C3O[C@H](C4=CNC5=C4C=CC([C@H](CCCN)[C@@H](C(N[C@H](C(N[C@H](C(O)=O)CC6=CC=CC=C6)=O)CO)=O)NC([C@H](CO)NC7=O)=O)=C5)[C@@H]7NC1=O; structure evidence: NMR [doi:10.1016/j.chembiol.2023.06.011]; Mass spectrometry [doi:10.1016/j.chembiol.2023.06.011]

References: doi:10.1016/j.chembiol.2023.06.011